Pathway figure: Negative-feedback mechanism of ROS-induced Wnt/Beta-catenin signal in cancer stem-like cells
Paper: The heterogeneity of cancer stem-like cells at the invasive front. Go J. Yoshida. Cancer Cell Int. 2017;17:23. PMC5307924, F1
Text mining of the figure suggests these Homo sapiens genes: CTNNB1, SLC7A11, MYC, FBXW7, CD44

Caption: Negative-feedback mechanism of ROS-induced Wnt/β-catenin signal in cancer stem-like cells. The exposure to oxidative stress activates Wnt pathway and up-regulates both CD44 and c-Myc (blue cells). CD44v8-10 stabilizes xCT (cystine/glutamate antiporter) and provides CSCs cystine, the rate-limiting substrate of glutathione synthesis. The decreased ROS level due to CD44v-xCT axis influences on ROS-induced Wnt signal in a negative-feedback manner (red cells). Both blue and red cells belong to CSCs, but c-Myc expression level is different each other, which makes the invasive CSCs population quite heterogeneous in terms of cell cycle and proliferation. Although the precise molecular machineries regulated by Fbw7 remain to be unknown, CD44v8-10 and c-Myc tend to exhibit the inversed expression pattern at the invasive front where heterogeneous CSCs are enriched
